Reaction: Tryptamine + 2 S-Adenosyl-L-methionine <=> Psilocin + 2 S-Adenosyl-L-homocysteine
KEGG reaction R08479

Equation
Tryptamine + 2 S-Adenosyl-L-methionine <=> Psilocin + 2 S-Adenosyl-L-homocysteine

Comment
* multi-step reaction (hydroxylation, methyltransfer x2)
* incomplete reaction
